Organism: Homo sapiens
Source: kinase.com, group

Members (90):
1. AATK, ABL1, ABL2, ALK, AXL, BLK, BMX, BTK, CSF1R, CSK, DDR1, DDR2, EGFR, EPHA1, EPHA10, EPHA2, EPHA3, EPHA4, EPHA5, EPHA6, EPHA7, EPHA8, EPHB1, EPHB2, EPHB3, EPHB4, EPHB6, ERBB2, ERBB3, ERBB4, FER, FES, FGFR1, FGFR2, FGFR3, FGFR4, FGR, FLT1, FLT3, FLT4, FRK, FYN, HCK, IGF1R, INSR, INSRR, ITK, JAK1, JAK2, JAK3
2. KDR, KIT, LCK, LMTK2, LMTK3, LTK, LYN, MATK, MERTK, MET, MST1R, MUSK, NTRK1, NTRK2, NTRK3, PDGFRA, PDGFRB, PTK2, PTK2B, PTK6, PTK7, RET, ROR1, ROR2, ROS1, RYK, SRC, SRMS, STYK1, SYK, TEC, TEK, TIE1, TNK1, TNK2, TXK, TYK2, TYRO3, YES1, ZAP70

Category: TK